Relations of Homo sapiens cholesteryl linoleate in HumanCyc, through Pathway Commons
The pairs below are inferred automatically from reactions and complexes. Any citations are for those, not for the pair itself.

cholesteryl linoleate is produced from cholesterol [PMID 2760547, 7822296, 9242919]; linoleoyl-CoA(4-).